Isoflavones
Homo sapiens, Comparative Toxicogenomics Database, MeSH D007529

Isoflavones results in increased expression of mRNA:
- ADAM10, ASPH, ATP1B1, ATP2B1, BAMBI, DNAJB9, DPYSL2, EHHADH, FADS2, FDFT1, FOXO3, FTH1, G6PD, GABARAPL3, GALNT10, GCA, GCLM, GSTK1, GUSBP15, HIBCH, HMGCS1, IDI1, INSIG1, ITM2B, JUN, JUND, LSS, ME1, PANK3, PGAP1, PGD, PIK3C2A, PIR, PPP1R2, RDX, SCD, SELENBP1, SESN1, SQSTM1, TAX1BP1, TXNRD1, UGDH (PMID 17374662)
- ACSL3, CDKN1A, NQO1 (PMID 16365062)
- SOCS3 (PMID 23782265)

Isoflavones affects the expression of mRNA:
- ALDH1A3, ANP32A, AOX1, APOBEC3G, ARHGEF1, CCN3, COL13A1, COL1A1, COL6A3, DNAJB6, DPP4, F12, GSTZ1, H1-2, H2AC19, H2AC4, H2BC21, H3C10, H3C4, HPGD, IGFBP3, IGFBP5, IL27RA, INSIG1, IRF7, ITGB2, JUNB, LDLR, LIF, MGST3, NOX5, NPC2, NTSR1, PHLDA1, PLPP3, PTX3, PXN, SCD, SPARC, SQLE, SQSTM1, TFCP2, TM4SF1, TM7SF2, TMX4, TUFT1 (PMID 16365062)

Isoflavones results in decreased expression of mRNA:
- APOBEC3B, ARG2, BTG1, CAMKK2, CCNB2, CDKN2C, CEBPD, CLDN3, DHFR, DUSP4, EIF3C, ENDOD1, ENDOG, GALNT7, HEBP2, IQGAP2, KIF2C, KIF4A, KLK2, KLK3, MAF, MAOA, NKX3-1, PLPP1, PRC1, RAC3, RACGAP1, SAP30, SLC43A1, TM4SF1, TOP2A, TUBB, UAP1 (PMID 17374662)
- CXCL8, FN1, FST, INHBA, MMP13 (PMID 16365062)

Isoflavones results in increased expression of protein:
- CDKN1A, CDKN1B, FOXO3 (PMID 17374662)

Isoflavones results in decreased expression of protein:
- KLK3 (PMID 17374662)
- NOTCH1 (PMID 18640131)
- NPM1 (PMID 19818359)

Isoflavones analog results in decreased activity of protein:
- ABCC1 (PMID 15916776)
- CYP1A1 (PMID 22507882)

Isoflavones analog results in increased expression of mRNA:
- CYP1A1 (PMID 22507882)
- UGT1A1 (PMID 31621310)

Isoflavones analog results in increased activity of protein:
- AHR (PMID 22507882)

Isoflavones results in increased activity of protein:
- ESR1 (PMID 11485867)

Isoflavones binds to protein mutant form:
- ESRRA (PMID 14638870)

Interactions in context:
- AHR protein affects the reaction [Isoflavones analog results in increased expression of CYP1A1 mRNA] (PMID 31621310)
- AHR protein affects the reaction [Isoflavones analog results in increased expression of UGT1A1 mRNA] (PMID 31621310)
- Isoflavones analog inhibits the reaction [Tetrachlorodibenzodioxin results in increased activity of AHR protein] (PMID 22507882)
- [Isoflavones co-treated with Curcumin] results in increased phosphorylation of ATM protein (PMID 21134073)
- [Curcumin co-treated with Isoflavones] results in decreased expression of BCL2 protein (PMID 18640131)
- [Curcumin co-treated with Isoflavones] results in decreased expression of BCL2L1 protein (PMID 18640131)
- [Curcumin co-treated with Isoflavones] results in decreased expression of CCND1 protein (PMID 18640131)
- [Isoflavones co-treated with Curcumin] results in increased phosphorylation of CHEK2 protein (PMID 21134073)
- Isoflavones inhibits the reaction [TNF protein results in increased expression of CXCL8 mRNA] (PMID 19926933)
- Isoflavones inhibits the reaction [TNF protein results in increased secretion of CXCL8 protein] (PMID 19926933)
- Isoflavones analog inhibits the reaction [Tetrachlorodibenzodioxin results in increased expression of CYP1A1 mRNA] (PMID 22507882)
- ESR2 gene SNP affects the susceptibility to Isoflavones (PMID 16522905)
- Isoflavones binds to and results in increased activity of ESRRA protein (PMID 14638870)
- Isoflavones binds to and results in increased activity of ESRRB protein (PMID 14638870)
- [Isoflavones co-treated with Curcumin] results in increased phosphorylation of H2AX protein (PMID 21134073)
- [Capsaicin co-treated with Isoflavones] results in increased expression of IGF1 protein (PMID 19502719)
- [Curcumin co-treated with Isoflavones] results in decreased expression of NOTCH1 protein (PMID 18640131)
- [Curcumin co-treated with Isoflavones] results in decreased activity of RELA protein (PMID 18640131)

Effects on cell and tissue processes:
- Isoflavones results in decreased cell population proliferation, in Prostate, Cell Line, Tumor (PMID 21134073)
- [Capsaicin co-treated with Isoflavones] results in decreased regulation of blood pressure, in Cardiovascular System (PMID 19502719)
